CRISPR/Cas9 Genome-Editing Technology and Potential Clinical Application in Gastric Cancer
CRISPR/Cas9 Genome-Editing Technology and Potential Clinical Application in Gastric Cancer. Renata Sanches Almeida, et al. Genes (Basel). 2022 Nov;13(11):2029. PMC9690943, F2

CRISPR repair mechanism. Classic CRISPR mechanism comprising the guide RNA (gRNA), target DNA, and endonuclease (Cas9), which promotes DNA cleavage by DSBs induced by Cas9. DSBs can be repaired by two main mechanisms: the NHEJ mechanism, where the ends of the strands come together (this is subject to unwanted insertions or deletions), or by the HDR pathway, which uses the recombination donor DNA templates to reconstitute the DSB.
